EC 2.5.1.26: alkylglycerone-phosphate synthase (BRENDA)
Reaction: 1-acyl-glycerone 3-phosphate + a long-chain alcohol = an alkyl-glycerone 3-phosphate + a long-chain acid anion
Class: Transferases > Transferring alkyl or aryl groups, other than methyl groups > Transferring alkyl or aryl groups, other than methyl groups (only sub-subclass identified to date)
Synonyms: 3-deoxy-D-arabino-heptulosonate 7-phosphate synthase, ADPS, ADS, AGPS, alkyl DHAP synthetase, alkyl dihydroxyacetone phosphate synthase, alkyl dihydroxyacetone phosphate synthetase, alkyl-DHAP, alkyl-dihydroxyacetonephosphate synthase, alkyl-dihydroxyacetonephosphate-synthase, alkyldihydroxyacetone phosphate synthase, alkyldihydroxyacetonephosphate synthase, alkyldihydroxyacetonephosphate synthetase, alkylglycerone phosphate synthase, DHAP-S, synthase, alkylglycerone phosphate, synthetase, alkyldihydroxyacetone phosphate
KEGG pathways: Ether lipid metabolism
MetaCyc pathways: plasmalogen biosynthesis I (aerobic)

Hardeman, D.; Van den Bosch, H. Rat liver dihydroxyacetone-phosphate acyltransferase: enzyme characteristics and localization studies (1988), Biochim. Biophys. Acta, 963, 1-9.
Organisms: Rattus norvegicus
Localisation: peroxisome (at least the active site of the integral membrane protein is localized exclusively at the inner surface of the peroxisomal membrane)
Source tissue: liver

Brown, A.J.; Snyder, F. Alkyldihydroxyacetone-P synthase. Solubilization, partial purification, new assay method, and evidence for a ping-pong mechanism (1982), J. Biol. Chem., 257, 8835-8839.
Organisms: Mus musculus
Reaction and mechanism: long-chain acylglycerone 3-phosphate + long-chain alcohol = long-chain alkylglycerone 3-phosphate + long-chain carboxylate (ping-pong mechanism); long-chain acylglycerone 3-phosphate + long-chain alcohol = long-chain alkylglycerone 3-phosphate + long-chain carboxylate (enzyme also catalyzes the following reactions: 1. acyl exchange reaction in which palmitic acid is incorporated into palmitoyldihydroxyacetone phosphate, 2. alkyl exchange reaction in which hexadecanol is incorporated into hexadecyldihydroxyacetone phosphate)
Natural substrates and products: 1-acylglycerone 3-phosphate + long-chain alcohol -> alkylglycerone 3-phosphate + long-chain acid anion + H+ (forms the ether bond found in alkyl and alk-1-enyl glycerolipids)
Substrates and products: 1-acylglycerone 3-phosphate + long-chain alcohol -> alkylglycerone 3-phosphate + long-chain acid anion + H+ (1-acylglycerone 3-phosphate is acyldihydroxyacetone phosphate, the ester-linked fatty acid of the substrate is cleaved and replaced by a long-chain alcohol in the ether); alkyldihydroxyacetone phosphate synthase also catalyzes the following reactions: 1. acyl exchange reaction in which palmitic acid is incorporated into palmitoyldihydroxyacetone phosphate, 2. alkyl exchange reaction in which hexadecanol is incorporated into hexadecyldihydroxyacetone phosphate; palmitoyldihydroxyacetone phosphate + hexadecanol -> 1-O-hexadecyldihydroxyacetone phosphate + palmitate
Specific activity: 0.0208 µmol/min/mg
Localisation: microsome
Source tissue: Ehrlich ascites carcinoma cell
pH optimum: 8 (assay at)
Temperature optimum: 37 °C (assay at)
Purification: partial

Brown, A.; Snyder, F. Alkyldihydroxyacetonephosphate synthase (1992), Methods Enzymol., 209, 377-384.
Organisms: Mus musculus
Reaction and mechanism: long-chain acylglycerone 3-phosphate + long-chain alcohol = long-chain alkylglycerone 3-phosphate + long-chain carboxylate (mechanism)
Natural substrates and products: 1-acylglycerone 3-phosphate + long-chain alcohol -> alkylglycerone 3-phosphate + long-chain acid anion + H+ (forms the ether bond found in alkyl and alk-1-enyl glycerolipids)
Substrates and products: specific for acyldihydroxyacetone phosphate, acyldihydroxyacetone or 1-acyl-sn-glycerol 3-phosphate cannot substitute for acyldihydroxyacetone phosphate, the acyl group chain length in acyldihydroxyacetone phosphate should be C12 or longer; palmitoyldihydroxyacetone phosphate + hexadecanol -> 1-O-hexadecyldihydroxyacetone phosphate + palmitate
Inhibitors (-): acyldihydroxyacetone phosphate (high concentration, substrate inhibition); fatty acids (competitive to fatty alcohols)
Specific activity: 0.067 µmol/min/mg
Localisation: microsome
Source tissue: Ehrlich ascites carcinoma cell
Stability: sensitive to sulfhydryl reagents, dithiothreitol prevents oxidation
Storage: 4°C, 20% ethylene glycol, solubilized and delipidated enzyme is stable for 1 month; in liquid N2, stable for 1 year

Horie, S.; Das, A.K.; Hajra, A.K. Alkyldihydroxyacetonephosphate synthase from guinea pig liver peroxisomes (1992), Methods Enzymol., 209, 385-390.
Organisms: Cavia porcellus
Reaction and mechanism: long-chain acylglycerone 3-phosphate + long-chain alcohol = long-chain alkylglycerone 3-phosphate + long-chain carboxylate (mechanism)
Substrates and products: palmitoyldihydroxyacetone phosphate + hexadecanol => 1-O-hexadecyldihydroxyacetone phosphate + palmitate
Inhibitors (-): 3-Bromo-2-oxoheptadecyl phosphate; fatty acids
KM: 0.04 mM for hexadecanol (cosubstrate palmitoyldihydroxyacetone phosphate); 0.045 mM for Palmitoyldihydroxyacetone phosphate (cosubstrate hexadecanol)
Specific activity: 0.00714 µmol/min/mg
Localisation: peroxisome
pH optimum: 8 (assay at); 8-9
Temperature optimum: 37 °C (assay at)
Stability: loss of activity on freezing and thawing
Storage: 4°C, 50% loss of activity after 10 days

Brown, A.J.; Snyder, F. The mechanism of alkyldihydroxyacetone-P synthase. Formation of [3H]H2O from acyl[1-R-3H]dihydroxyacetone-P by purified alkyldihydroxyacetone-P synthase in the absence of acylhydrolase activity (1983), J. Biol. Chem., 258, 4184-4189.
Organisms: Mus musculus
Reaction and mechanism: long-chain acylglycerone 3-phosphate + long-chain alcohol = long-chain alkylglycerone 3-phosphate + long-chain carboxylate (ping-pong mechanism)
Natural substrates and products: 1-acylglycerone 3-phosphate + long-chain alcohol -> alkylglycerone 3-phosphate + long-chain acid anion + H+ (first committed step in biosynthesis of ether-linked glycerolipids)
Substrates and products: palmitoyldihydroxyacetone phosphate + hexadecanol -> 1-O-hexadecyldihydroxyacetone phosphate + palmitate
Specific activity: 0.067 µmol/min/mg
Localisation: microsome
Source tissue: Ehrlich ascites carcinoma cell

Zomer, A.W.M.; de Weerd, W.F.C.; Langeveld, J.; van den Bosch, H. Ether lipid synthesis: purification and identification of alkyl dihydroxyacetone phosphate synthase from guinea-pig liver (1993), Biochim. Biophys. Acta, 1170, 189-196.
Organisms: Bos taurus, Cavia porcellus, Homo sapiens, Rattus norvegicus, Pan troglodytes
Protein: chimpanzee [Pan troglodytes]
Substrates and products: 1-O-hexadecyldihydroxyacetone phosphate + hexadecanol -> long-chain acid anion + 1-O-hexadecyldihydroxyacetone phosphate [Cavia porcellus]; palmitoyldihydroxyacetone phosphate + hexadecanol -> 1-O-hexadecyldihydroxyacetone phosphate + palmitate [Cavia porcellus, Rattus norvegicus]
KM: 0.068 mM for Palmitoyldihydroxyacetone phosphate (cosubstrate hexadecanol) [Cavia porcellus]; 0.072 mM for hexadecanol (cosubstrate palmitoyldihydroxyacetone phosphate) [Cavia porcellus]; 0.1 mM for hexadecanol (cosubstrate hexadecyldihydroxyacetone phosphate) [Cavia porcellus]; 0.115 mM for Hexadecyldihydroxyacetone phosphate (cosubstrate hexadecanol, 0.4 mM) [Cavia porcellus]; 0.192 mM for Hexadecyldihydroxyacetone phosphate (cosubstrate hexadecanol, 0.05 mM) [Cavia porcellus]
Specific activity: 0.35 µmol/min/mg [Cavia porcellus]
Localisation: peroxisome (membrane) [Cavia porcellus, Homo sapiens, Rattus norvegicus, Bos taurus, Pan troglodytes]
Source tissue: brain [Homo sapiens, Rattus norvegicus]; kidney [Bos taurus]; liver [Cavia porcellus, Homo sapiens, Rattus norvegicus, Pan troglodytes]; placenta (low activity) [Homo sapiens]
Subunits: monomer (1 * 65000, SDS-PAGE) [Cavia porcellus]
Molecular weight: 65000 Da (gel filtration, phosphocellulose chromatography) [Cavia porcellus]
pH optimum: 7.5 [Cavia porcellus, Rattus norvegicus]
pH range: 6.5-9 (pH 6.5: about 50% of maximum activity, pH 9.0: about 30% of maximum activity) [Cavia porcellus]

Rabert, U.; Völkl, A.; Debuch, H. Distribution of alkylglycerone-phosphate synthase in subcellular fractions of rat liver (1986), Biol. Chem. Hoppe-Seyler, 367, 215-222.
Organisms: Rattus norvegicus
Natural substrates and products: 1-acylglycerone 3-phosphate + long-chain alcohol -> alkylglycerone 3-phosphate + long-chain acid anion + H+ (2 separate alkylglycerone-phosphate synthases, one in microsomes and another in peroxisomes might be engaged in biosynthesis of 1-O-alkylglycerolipids in rat liver)
Substrates and products: product: two reaction products: alkylglycerone phosphate and alkylglycerone, alkylglycerone phosphate is mainly synthesized by the peroxisomal synthase, whereas the inverse proportion is observed with the microsomal enzyme; palmitoyldihydroxyacetone phosphate + hexadecanol -> 1-O-hexadecyldihydroxyacetone phosphate + palmitate
Localisation: microsome; peroxisome
Source tissue: liver
Temperature optimum: 37 °C (assay at)

Gunawan, J.; Rabert, U.; Völkl, A.; Debuch, H. Kinetic studies of alkyl-dihydroxyacetone-phosphate (alkyl-glycerone-phosphate) synthase in peroxisomes of rat liver (1990), Biol. Chem. Hoppe-Seyler, 371, 339-344.
Organisms: Rattus norvegicus
Substrates and products: oleoyldihydroxyacetone phosphate + hexadecanol -> oleate + 1-O-hexadecyldihydroxyacetone phosphate; palmitoyldihydroxyacetone phosphate + hexadecanol -> 1-O-hexadecyldihydroxyacetone phosphate + palmitate; palmitoyldihydroxyacetone phosphate + octadecanol -> palmitate + 1-O-octadecyldihydroxyacetone phosphate; stearoyldihydroxyacetone phosphate + hexadecanol -> stearate + 1-O-hexadecyldihydroxyacetone phosphate; stearoyldihydroxyacetone phosphate + octadecanol -> stearate + 1-O-octadecyldihydroxyacetone phosphate
KM: 0.038 mM for octadecanol; 0.044 mM for hexadecanol
Localisation: peroxisome
Source tissue: liver
pH optimum: 7.5

Biermann, J.; Schoonderwoerd, K.; Hom, M.L.; Luthjens, L.H.; Van den Bosch, H. The native molecular size of alkyl-dihydroxyacetonephosphate synthase and dihydroxyacetone phosphate acyltransferase (1998), Biochim. Biophys. Acta, 1393, 137-142.
Organisms: Cavia porcellus
Localisation: peroxisome
Source tissue: liver
Molecular weight: 79000 Da (radiation inactivation)

De Vet, E.C.J.M.; Van Den Bosch, H. Characterization of recombinant guinea pig alkyl-dihydroxyacetonephosphate synthase expressed in Escherichia coli. Kinetics, chemical modification and mutagenesis (1999), Biochim. Biophys. Acta, 1436, 299-306.
Organisms: Cavia porcellus
Reaction and mechanism: long-chain acylglycerone 3-phosphate + long-chain alcohol = long-chain alkylglycerone 3-phosphate + long-chain carboxylate (ping-pong mechanism)
Substrates and products: palmitoyldihydroxyacetone phosphate + octadecanol -> palmitate + 1-O-octadecyldihydroxyacetone phosphate
Inhibitors (-): 2,4-dinitrofluorobenzene (1 mM, 2% activity); Mg2+ (5 mM, 70% activity); Mn2+ (5 mM, 6% activity); not inhibitory: Ca2+; N-ethylmaleimide (5 mM, 15% activity); p-bromophenacylbromide (1 mM, 55% activity); Zn2+ (5 mM, 8% activity)
Variants: C576A (187% of wild type activity); H617A (complete loss of activity); deletion of C-terminal 5 amino acids, inactive enzyme; R419K (1% of wild type activity); S367A (4% of wild type activity)

Van den Bosch, H.; de Vet, E.C.J.M. Alkyl-dihydroxyacetonephosphate synthase (1997), Biochim. Biophys. Acta, 1348, 35-44.
Organisms: Cavia porcellus, Homo sapiens, Mus musculus
Substrates and products: overview on substrate specificity [Cavia porcellus, Homo sapiens]
Localisation: peroxisome (entire enzyme is located inside peroxisomes) [Cavia porcellus]
Source tissue: enzyme is present in all tissues examined, overview [Cavia porcellus, Homo sapiens]
Cloning: overview [Cavia porcellus, Mus musculus, Homo sapiens]
Purification: overview [Cavia porcellus, Mus musculus, Homo sapiens]

Zomer, A.W.M.; Opperdoes, F.R.; van den Bosch, H. Alkyl dihydroxyacetone phosphate synthase in glycosomes of Trypanosoma brucei (1995), Biochim. Biophys. Acta, 1257, 167-173.
Organisms: Trypanosoma brucei
Protein: O97157
Substrates and products: palmitoyldihydroxyacetone phosphate + octadecanol -> palmitate + 1-O-octadecyldihydroxyacetone phosphate; stearoyldihydroxyacetone phosphate + hexadecanol -> stearate + 1-O-hexadecyldihydroxyacetone phosphate
Inhibitors (-): 2-oxo-3-(phosphonooxy)propyl hexadecanoate (inhibitory above 0.1 mM); hexadecanol (inhibitory above 0.3 mM); NaCl (50% inhibition at 0.6 M)
KM: 0.042 mM for hexadecanol; 0.1 mM for Palmitoyldihydroxyacetone phosphate
Localisation: peroxisome (type-1 peroxisomal targeting signal)
Subunits: x * 68900, deduced from gene sequence
Molecular weight: 68900 Da (x * 68900, deduced from gene sequence)

De Vet, E.C.J.M.; Van den Bosch, H. Alkyl-dihydroxyacetonephosphate synthase (2000), Cell Biochem. Biophys., 32, 117-121.
Organisms: Caenorhabditis elegans, Cavia porcellus, Homo sapiens
Substrates and products: 1-acylglycerone 3-phosphate + long-chain alcohol -> alkylglycerone 3-phosphate + long-chain acid anion + H+ [Caenorhabditis elegans]; palmitoyldihydroxyacetone phosphate + octadecanol -> palmitate + 1-O-octadecyldihydroxyacetone phosphate [Cavia porcellus, Caenorhabditis elegans]
Localisation: glycosome [Caenorhabditis elegans]; peroxisome (type-1 peroxisomal targeting signal) [Caenorhabditis elegans]; peroxisome (type-2 peroxisomal targeting signal) [Cavia porcellus, Homo sapiens]
Source tissue: fibroblast [Homo sapiens]
Application: medicine (enzyme levels are strongly reduced in fibroblasts derived from Zellweger syndrome and rhizomelic chondrodysplasia punctata patients) [Homo sapiens]

Biermann, J.; Gootjes, J.; Wanders, R.J.A.; Van den Bosch, H. Stability of alkyl-dihydroxyacetonephosphate synthase in human control and peroxisomal disorder fibroblasts (1999), IUBMB Life, 48, 635-639.
Organisms: Homo sapiens
Source tissue: fibroblast
Application: medicine (in fibroblast cell lines derived from Zellweger syndrome and rhizomelic chondrodysplasia punctata patients enzyme is mainly present as precursor form)

De Vet, E.C.J.M.; Biermann, J.; Van Den Bosch, H. Immunological localization and tissue distribution of alkyldihydroxyacetonephosphate synthase and deficiency of the enzyme in peroxisomal disorders (1997), Eur. J. Biochem., 247, 511-517.
Organisms: Cavia porcellus
Localisation: peroxisome (enzyme is not an integral membrane protein)
Source tissue: liver; enzyme is present in all tissues examined
Subunits: x * 65000, SDS-PAGE
Molecular weight: 65000 Da (x * 65000, SDS-PAGE)

De Vet, E.C.J.M.; Ijlst, L.; Oostheim, W.; Wanders, R.J.A.; Van Den Bosch, H. Alkyl-dihydroxyacetonephosphate synthase. Fate in peroxisome biogenesis disorders and identification of the point mutation underlying a single enzyme deficiency (1998), J. Biol. Chem., 273, 10296-10301.
Organisms: Homo sapiens
Inhibitors (-): Phenylglyoxal (inactivation)
Variants: R419H (inactive enzyme)
Application: medicine (enzyme levels are strongly reduced in fibroblasts derived from Zellweger syndrome and rhizomelic chondrodysplasia punctata patients)

Biermann, J.; Just, W.W.; Wanders, R.J.A.; Van den Bosch, H. Alkyl-dihydroxyacetone phosphate synthase and dihydroxyacetone phosphate acyltransferase form a protein complex in peroxisomes (1999), Eur. J. Biochem., 261, 492-499.
Organisms: Cavia porcellus
Localisation: peroxisome
Source tissue: liver
Subunits: enzyme interacts with dihydroxyacetone phosphate acyltransferase in a heterotrimeric complex

De Vet, E.C.J.M.; Hilkes, Y.H.A.; Fraaije, M.W.; Van den Bosch, H. Alkyl-dihydroxyacetonephosphate synthase: Presence and role of flavin adenine dinucleotide (2000), J. Biol. Chem., 275, 6276-6283.
Organisms: Cavia porcellus
Protein: recombinant enzyme
Reaction and mechanism: long-chain acylglycerone 3-phosphate + long-chain alcohol = long-chain alkylglycerone 3-phosphate + long-chain carboxylate (mechanism)
Cofactors: FAD (involved in initial oxidation of substrate)

Mueller, W.E.G.; Klemt, M.; Thakur, N.L.; Schroeder, H.C.; Aiello, A.; D'Esposito, M.; Menna, M.; Fattorusso, E. Molecular/chemical ecology in sponges: evidence for an adaptive antibacterial response in Suberites domuncula (2004), Mar. Biol., 144, 19-29.
Organisms: Suberites domuncula
Post-translational modification: sequence contains neither transmembrane helices nor secretory signal sequences, but FAD/FMN-binding domains
Subunits: x * 70585, calculated
Molecular weight: 70585 x * 70585, calculated
Names used: ADS
Organism: induction by lipopolysaccaride

Honsho, M.; Yagita, Y.; Kinoshita, N.; Fujiki, Y. Isolation and characterization of mutant animal cell line defective in alkyl-dihydroxyacetonephosphate synthase: localization and transport of plasmalogens to post-Golgi compartments (2008), Biochim. Biophys. Acta, 1783, 1857-1865.
Organisms: Cricetulus griseus
Function: malfunction (in plasmalogen-deficient Chinese hamster ovary mutant, ZPEG251, alkyl-dihydroxyacetonephosphate synthase, is defective. ADAPS mRNA is barely detectable by Northern blot and RT-PCR analyses. Defect of ADAPS expression is also assessed by immunoblot. Ectopic expression of ADAPS-EGFP, enhances the plasmalogen level)
Source tissue: CHO cell
Names used: ADPS; alkyl-dihydroxyacetonephosphate synthase

Battilana, J.; Costantini, L.; Emanuelli, F.; Sevini, F.; Segala, C.; Moser, S.; Velasco, R.; Versini, G.; Stella Grando, M. The 1-deoxy-D: -xylulose 5-phosphate synthase gene co-localizes with a major QTL affecting monoterpene content in grapevine (2009), Theor. Appl. Genet., 118, 653-669.
Organisms: Vitis vinifera x Vitis riparia, Vitis vinifera x Vitis vinifera
Function: physiological function (involved in aromatic amino acid metabolism) [Vitis vinifera x Vitis vinifera, Vitis vinifera x Vitis riparia]
Names used: 3-deoxy-D-arabino-heptulosonate 7-phosphate synthase [Vitis vinifera x Vitis vinifera, Vitis vinifera x Vitis riparia]; DHAP-S [Vitis vinifera x Vitis vinifera, Vitis vinifera x Vitis riparia]

Grimm, M.O.; Kuchenbecker, J.; Rothhaar, T.L.; Groesgen, S.; Hundsdoerfer, B.; Burg, V.K.; Friess, P.; Mueller, U.; Grimm, H.S.; Riemenschneider, M.; Hartmann, T. Plasmalogen synthesis is regulated via alkyl-dihydroxyacetonephosphate-synthase by amyloid precursor protein processing and is affected in Alzheimers disease (2011), J. Neurochem., 116, 916-925.
Organisms: Homo sapiens, Mus musculus
Natural substrates and products: 1-acyl-glycerone 3-phosphate + a long-chain alcohol -> an alkyl-glycerone 3-phosphate + a long-chain acid anion [Mus musculus, Homo sapiens]
Function: malfunction (AGPS protein level and phosphatidylethanolamine plasmalogen level are decreased in amyloid-beta protein precursor-deficient cells and brains, overview) [Mus musculus, Homo sapiens]; metabolism (alkyl-dihydroxyacetonephosphate-synthase, AGPS, is a rate limiting enzyme in plasmalogen synthesis, catalyzing the initial committed step in plasmalogen synthesis, phosphatidylethanolamine plasmalogen de novo synthesis, overview. Plasmalogens are major brain lipids) [Mus musculus, Homo sapiens]; physiological function (plasmalogens are decreased as a consequence of Alzheimer's disease and regulated by amyloid-beta precursor protein processing under physiological conditions. Under the pathological situation of Alzheimer's disease, increased amyloid-beta levels lead to increased reactive oxidative species production, reduced AGPS protein and plasmalogen level, overview. Alterations in amyloid precursor protein-dependent changes of AGPS expression result in reduced protein and plasmalogen levels) [Homo sapiens]
Expression: up-regulated (the amyloid precursor protein intracellular domain increases the expression of the alkyl-dihydroxyacetonephosphate-synthase in vivo and in vitro) [Homo sapiens]
Localisation: peroxisome [Mus musculus, Homo sapiens]
Source tissue: brain [Mus musculus, Homo sapiens]
Variants: generation of homo- and heterozygous APP knock-out mice, APP-/-, APP+/-, and mice expressing a truncated amyloid precursor protein, APP, the construct lacks the last 15 amino acids, APPDELTA/DELTA, that includes the presumably critical YENPTY motif, where adaptor proteins like Fe65 and X11 are proposed to bind through their phosphotyrosine-binding domains and which are responsible for nuclear targeting of APP intracellular domain [Mus musculus]
Cloning: AGPS expression anaysis by quantitative RT-PCR analysis [Mus musculus, Homo sapiens]
Names used: AGPS [Mus musculus, Homo sapiens]; alkyl-dihydroxyacetonephosphate-synthase [Mus musculus, Homo sapiens]

Zhu, Y.; Liu, X.J.; Yang, P.; Zhao, M.; Lv, L.X.; Zhang, G.D.; Wang, Q.; Zhang, L. Alkylglyceronephosphate synthase (AGPS) alters lipid signaling pathways and supports chemotherapy resistance of glioma and hepatic carcinoma cell lines (2014), Asian Pac. J. Cancer Prev., 15, 3219-3226.
Organisms: Homo sapiens
Protein: AGPS (O00116)
Function: malfunction (knockdown of enzyme AGPS restores the drug sensitivity in glioma U-87MG/DDP and hepatic carcinoma Hep-G2/ADM cell lines. Silencing of AGPS leads to reduced cellular level of lysophosphatidic acid, lysophosphatidic acid-ether and prostaglandin E2, which can fuel aggressive and progress of cancer. Knockdown of AGPS also results in downregulation of multi-drug resistance proteins and anti-apoptosis proteins); physiological function (the enzyme catalyzes the critical step in ether lipid synthesis)
Expression: up-regulated (the enzyme is upregulated in multiple types of cancer cells and primary tumors)
Localisation: peroxisome (Uniprot)
Source tissue: glioma cell; glioma cell line (the enzyme is upregulated in multiple types of cancer cells and primary tumors); Hep-G2/ADM cell (a doxorubicin-resistant cell line); hepatic carcinoma cell; hepatoma cell line (the enzyme is upregulated in multiple types of cancer cells and primary tumors); U-87MG/DDP cell (a cisplatin-resistant cell line)
Variants: lentivirus-shRNA mediated AGPS silencing in Hep-G2/ADM and U-87MG/DDP cancer cells
Cloning: semiquantitative real-time PCR enzyme expression analysis
Names used: AGPS; alkylglyceronephosphate synthase

Liegel, R.P.; Ronchetti, A.; Sidjanin, D.J. Alkylglycerone phosphate synthase (AGPS) deficient mice: models for rhizomelic chondrodysplasia punctate type 3 (RCDP3) malformation syndrome (2014), Mol. Genet. Metab. Rep., 1, 299-311.
Organisms: Homo sapiens, Mus musculus, Mus musculus C57/BL6J
Protein: AGPS (O00116) (gene Agps) [Homo sapiens]; Agps (Q8C0I1) (gene Agps) [Mus musculus, Mus musculus C57/BL6J]
Function: malfunction (cataracts and male infertility in blind sterile 2 (bs2) mice are caused by a spontaneous hypomorphic mutation in gene agp. Infertility in bs2 mice is due to the aberrant formation of multicellular cellular clusters that undergo apoptosis. The majority of Agps knock-out mice die embryonically. Correlations of RCDP3 and bs2 phenotypes, detailed overview) [Mus musculus]; malfunction (mutations in alkylglycerone phosphate synthase cause rhizomelic chondrodysplasia punctata, RCDP type 3 (RCDP3), a genetically heterogeneous autosomal recessive syndrome characterized by congenital cataracts, shortening of the proximal limbs, neurological abnormalities, seizures, growth delays, and severe intellectual disability. RCDP children die in the first decade of life due to respiratory complications, clinical phenotypes. Correlations of RCDP3 and bs2 phenotypes, detailed overview) [Homo sapiens]
Variants: generation of gene Agps knockout mice, phenotype, overview [Mus musculus]
Cloning: gene Agps, semiquantitative RT-PCR expression analysis of wild-type and mutant enzymes [Mus musculus]
Names used: AGPS [Homo sapiens, Mus musculus]; alkylglycerone phosphate synthase [Homo sapiens, Mus musculus]

Zhu, Y.; Zhu, L.; Lu, L.; Zhang, L.; Zhang, G.; Wang, Q.; Yang, P. Role and mechanism of the alkylglycerone phosphate synthase in suppressing the invasion potential of human glioma and hepatic carcinoma cells in vitro (2014), Oncol. Rep., 32, 431-436.
Organisms: Homo sapiens
Protein: AGPS (O00116)
Function: malfunction (silencing of AGPS leads to reduced cellular level of lysophosphatidic acid, lysophosphatidic acid-ether and prostaglandin E2, which can fuel aggressive and progress of cancer. Effect of AGPS on adhesion, invasion and cell cycle of glioma and hepatic carcinoma cells, overview); physiological function (enzyme AGPS negatively regulates the invasion potential of glioma and hepatic carcinoma cells by modulating the expression of relevant genes and activity of the MAPK pathway. The MAPK signaling pathway is an important cell signaling pathway, involved in the regulation of many fundamental cellular processes)
Source tissue: glioma cell; Hep-G2 cell; hepatic carcinoma cell; U-87 cell
Application: medicine (enzyme AGPS may be a potential glioma and hepatic carcinoma therapeutic target)
Names used: AGPS; alkylglycerone phosphate synthase

Zhang, Y.; Jia, J.; Li, Y.; Chen, Y.G.; Huang, H.; Qiao, Y.; Zhu, Y. Tudor-staphylococcal nuclease regulates the expression and biological function of alkylglycerone phosphate synthase via nuclear factor-kappaB and microRNA-127 in human glioma U87MG cells (2018), Oncol. Lett., 15, 9553-9558 .
Organisms: Homo sapiens
Protein: AGPS (O00116)
Function: malfunction (AGPS silencing suppresses the proliferation and migration potential of glioma U87MG cells, and suppresses the expression of the circular RNAs circ-ubiquitin-associated protein 2, circ-zinc finger protein 292 and circ-homeodomain-interacting protein kinase 3, and the long non-coding RNAs H19 imprinted maternally expressed transcript (non-protein coding), colon cancer-associated transcript 1 (non-protein coding) and hepatocellular carcinoma upregulated long non-coding RNA); metabolism (NF-kappaB and miR-127 may be the mediators of Tudor-SN-regulated AGPS via the mTOR signaling pathway)
Source tissue: U-87MG cell
Names used: AGPS

Yang, B.; Li, X.; He, L.; Zhu, Y. Computer-aided design of temozolomide derivatives based on alkylglycerone phosphate synthase structure with isothiocyanate and their pharmacokinetic/toxicity prediction and anti-tumor activity in vitro (2018), Biomed. Rep., 8, 235-240 .
Organisms: Dictyostelium discoideum
Protein: eapA (O96759)
Application: pharmacology (the enzyme reduces ether lipid levels in tumor cells and thus decreases cancer pathogenicity. It is considered to be a target of antitumor drugs, with specific inhibitors expected to have marked advantages over traditional chemotherapy methods)
Names used: AGPS; alkylglycerone phosphate synthase

Stazi, G.; Battistelli, C.; Piano, V.; Mazzone, R.; Marrocco, B.; Marchese, S.; Louie, S.M.; Zwergel, C.; Antonini, L.; Patsilinakos, A.; Ragno, R.; Viviano, M.; Sbardella, G.; Ciogli, A.; Fabrizi, G.; Cirilli, R.; Strippoli, R.; Marchetti, A.; Tripodi, M.; Nomura, D.K.; Mattevi, A.; Mai, A.; Valent, V.a.l.e.n.t.e. Development of alkyl glycerone phosphate synthase inhibitors Structure-activity relationship and effects on ether lipids and epithelial-mesenchymal transition in cancer cells (2019), Eur. J. Med. Chem., 163, 722-735 .
Organisms: Cavia porcellus, Homo sapiens
Protein: AGPS (P97275) [Cavia porcellus]; AGPS (O00116) [Homo sapiens]
Cofactors: FAD (FAD-dependent enzyme) [Homo sapiens, Cavia porcellus]
Inhibitors (-): (3S)-3-(2-fluorophenyl)-N-((2-oxo-2,3-dihydro-1H-benzo[d]imidazol-5-yl)methyl)butanamide [Cavia porcellus, Homo sapiens]; 3-(2,6-difluorophenyl)-N-((2-oxo-2,3-dihydro-1H-benzo[d]imidazol-5-yl)methyl)butanamide (the inhibitor show higher binding affinity but retains the binding mode observed for (3S)-3-(2-fluorophenyl)-N-((2-oxo-2,3-dihydro-1H-benzo[d]imidazol-5-yl)methyl)butanamide with the second fluorine atom likely enhancing the hydrophobic interactions with the aliphatic residues surrounding the substrate tunnel) [Cavia porcellus, Homo sapiens]
Function: malfunction (knockdown of alkylglycerone-phosphate synthase leads to an overall reduction of ether lipid levels, as well as oncogenic signaling molecules, such as LPAe, PAFe and eicosanoids) [Homo sapiens]; malfunction (knockdown of alkylglycerone-phosphate synthase leads to an overall reduction of ether lipid levels, as well as oncogenic signaling molecules, such as LPAe, PAFe and eicosanoids, and it shows lower tumor growth rates in xenograft mice) [Cavia porcellus]
Expression: up-regulated (up-regulated across different types of aggressive cancers such as human breast 231MFP, melanoma C8161, and prostate PC-3 cancers) [Homo sapiens]
Source tissue: MDA-MB-231 cell [Homo sapiens]; PC-3 cell [Homo sapiens]
Names used: AGPS [Homo sapiens, Cavia porcellus]

Hou, S.; Tan, J.; Yang, B.; He, L.; Zhu, Y. Effect of alkylglycerone phosphate synthase on the expression profile of circRNAs in the human thyroid cancer cell line FRO (2018), Oncol. Lett., 15, 7889-7899 .
Organisms: Homo sapiens
Protein: AGPS (O00116)
Function: malfunction (effects of AGPS silencing and knockout on circRNA expression in the thyroid cancer cell line FRO are investigated using circRNAs microarray); metabolism (positive correlation between the expression of alkylglycerone phosphate synthase (AGPS) and the malignant phenotype of thyroid cancer cell lines is identified. The inactivation of AGPS is able to decrease the malignancy of cancer, and inhibits tumor growth and invasion. AGPS is able to regulate the expression of circular RNAs (circRNAs), which may be the mechanism of its anticancer activity)
Expression: down-regulated (downregulation of alkylglycerone phosphate synthase and circRNAs expression has a significant effect on the regulation of biological functions, including cell adhesion, cell cycle and metabolism in various tumor types)
Source tissue: thyroid cancer cell
Names used: AGPS

Zhu, Y.; Han, Y.; Ma, Y.; Yang, P. ADME/toxicity prediction and antitumor activity of novel nitrogenous heterocyclic compounds designed by computer targeting of alkylglycerone phosphate synthase (2018), Oncol. Lett., 16, 1431-1438 .
Organisms: Homo sapiens
Protein: AGPS (O00116)
Application: pharmacology (alkylglycerone phosphate synthase is an oncogene and can be considered as an antitumor drug target. The study designs novel nitrogenous heterocyclic compound improving targetability by computer-aided drug design technology targeting alkylglycerone phosphate synthase. A total of 12 nitrogenous heterocyclic compounds are designed and predicted the absorption, distribution, metabolism and excretion parameters/toxicity. Their activity in terms of proliferation inhibition, cell cycle arrest and apoptosis induction as then measured using an MTS assay and a high-content screening system in U251 cells. The results show that anti-glioma activity is present in several compounds, which is in accordance with the computer prediction. These compounds may be suitable for the development of a glioma therapeutic drug)
Names used: AGPS